A biochemical reaction

[Equation]
3-Hydroxy-vitamin K + Oxidized dithiothreitol <=> Vitamin K1 epoxide + Dithiothreitol

[Compounds]
* Dithiothreitol (C00265, C4H10O2S2)
* Oxidized dithiothreitol (C01119, C4H8O2S2)
* 3-Hydroxy-vitamin K (C02785, C31H48O3)
* Vitamin K1 epoxide (C05849, C31H46O3)

[Substrate-product pairs]
* 3-Hydroxy-vitamin K / Vitamin K1 epoxide (RC01600)

The reaction described above: 3-hydroxy-2-methyl-3-phytyl-2,3-dihydronaphthoquinone:oxidized-dithiothreitol oxidoreductase
KEGG reaction R03512

[Enzymes]
* vitamin-K-epoxide reductase (warfarin-insensitive) (EC 1.17.4.5)

[Comment]
* In the reverse reaction, vitamin K 2,3-epoxide is reduced to 3-
* hydroxy- (and 2-hydroxy-) vitamin K
* Ref:1. Arch Biochem Biophys 1984; 228(2): 480-492
* see R05830

[Cross-references]
* RHEA: 21563
